ATXN1 (Homo sapiens): relations recorded in Comparative Toxicogenomics Database
Gene-to-gene relations here were derived automatically, often by joining two papers through a shared chemical. They need not mean that one gene acts on the other.

ATXN1 has its expression controlled by EGF [PMID 24758408]; NOG [PMID 27188386]; TGFB1 [PMID 30165855].
ATXN1 is affected by (-)-demecolcine [PMID 23649840]; (S)-colchicine [PMID 24211769]; 17beta-estradiol [PMID 19619570, 24758408, 30165855, 31614463, 32145629]; 2,3,7,8-tetrachlorodibenzodioxine [PMID 19619570, 19933214, 20106945, 20819909, 21632981, 22903824 and 1 more]; Arsenic [PMID 18414638, 25304211]; CGP 52608 [PMID 28238834]; Delta(9)-tetrahydrocannabinol [PMID 16597638]; Enterolactone [PMID 19167446]; FR900359 [PMID 37730182]; N(alpha)-methyl-L-tryptophan [PMID 31054353]; N-acetyl-L-cysteine [PMID 12893416]; O-methyleugenol [PMID 32234424]; S-(1,2-dichlorovinyl)-L-cysteine [PMID 33725128]; S-butyl-DL-homocysteine (S,R)-sulfoximine [PMID 12893416]; Selenium [PMID 19244175]; aflatoxin B1 [PMID 20106945, 21641981, 22100608, 23630614, 27153756, 30157460]; all-trans-retinoic acid [PMID 21934132, 33167477]; aristolochic acid A [PMID 33212167]; benzo[a]pyrene [PMID 19770486, 20064835, 20106945, 21632981, 27901495, 30157460 and 1 more]; benzo[a]pyrene diol epoxide I [PMID 19150397, 20382639]; bis(2-ethylhexyl) phthalate [PMID 31163220]; bisphenol A [PMID 28505145, 29097150, 29275510, 31601247, 33221593]; butanal [PMID 26079696]; cadmium atom [PMID 35301059]; cadmium dichloride [PMID 26472689].
ATXN1 is affected by caffeine [PMID 35688186]; carbamazepine [PMID 25979313]; chloroacetaldehyde [PMID 25596134]; cidofovir anhydrous [PMID 25596134]; cisplatin [PMID 24211769, 25596134, 27392435]; clodronic acid [PMID 25596134]; copper(II) sulfate [PMID 19549813]; coumestrol [PMID 19167446]; cyclosporin A [PMID 25562108, 27989131]; dioxygen [PMID 25596134]; dorsomorphin [PMID 27188386]; ethanol [PMID 23378141]; ethyl methanesulfonate [PMID 23649840, 24211769]; etoposide [PMID 24211769]; folic acid [PMID 23378141]; fonofos [PMID 22847954]; fulvestrant [PMID 31601247]; hydrogen peroxide [PMID 12893416, 18951874]; hydroxyurea [PMID 24211769]; ibuprofen [PMID 25596134]; ifosfamide [PMID 25596134]; lead(0) [PMID 28903495]; methotrexate [PMID 24449571]; methyl methanesulfonate [PMID 23649840, 24211769]; methylmercury chloride [PMID 28001369].
ATXN1 is affected by mitomycin C [PMID 24211769]; nickel sulfate [PMID 22714537]; paracetamol [PMID 21420995, 33387578]; parathion [PMID 22847954]; pentanal [PMID 26079696]; phenylmercury acetate [PMID 26272509, 27188386]; potassium chromate [PMID 22714537]; silicon dioxide [PMID 25895662]; sodium arsenite [PMID 34032870]; sunitinib [PMID 31533062]; terbufos [PMID 22847954]; tert-butyl hydroperoxide [PMID 12893416, 15336504]; thimerosal [PMID 27188386]; trichostatin A [PMID 24935251]; urethane [PMID 28818685]; valproic acid [PMID 19101580, 23179753, 24935251, 25979313, 27188386]; zoledronic acid [PMID 24714768, 25596134].
ATXN1 is in a complex with RORA.